Organism: Mus musculus
Assembly: Heterodimer

Components:
1. Itgb1 (Integrin beta-1, UniProt P09055), 1 copy
2. Itga4 (Integrin alpha-4, UniProt Q00651), 1 copy

Evidence: biological system reconstruction evidence based on orthology evidence used in manual assertion (ECO:0005544)
References: PMID 19693543, PMID 12297042, PMID 30819933

Complex: integrin alpha4-beta1 complex
Complex Portal accession: CPX-3118
Also called: very late antigen 4; α4β1 integrin complex; alpha-4/beta-1 integrin complex; VLA-4

Cell adhesion, bi-directional signaling receptor which functions as a link between the extra-cellular matrix and the cytoskeleton. Receptor for fibronectin, in which it recognizes one or more domains within the alternatively spliced CS-1 and CS-5 regions, and VCAM-1, in which it recognizes the sequence Q-I-D-S. On activated endothelial cells triggers homotypic aggregation for most VLA-4-positive leukocyte cell lines. It may also participate in cytolytic T-cell interactions with target cells.

Properties: Heterodimer of an alpha and a beta subunit. The alpha subunit is composed of an heavy and a light chain linked by a disulfide bond. The ligand-binding site forms in a region at the intersection of the integrin alpha-chain beta-propeller and the betaI domain, with the alpha chain being central in determining ligand specificity.

Gene Ontology: alpha4-beta1 integrin complex (GO:0034668); transmembrane signaling receptor activity (GO:0004888); integrin-mediated signaling pathway (GO:0007229); cell-matrix adhesion (GO:0007160); leukocyte cell-cell adhesion (GO:0007159)